Reaction: cytidine (MNXM1363925) + phosphate (MNXM9) = 3'-CMP (MNXM2182) + H2O (WATER)
Mass and charge balanced.
Compounds:
- cytidine (MNXM1363925; chebi:17562), C9H13N3O5, charge 0, SMILES NC1=NC(=O)N([C@@H]2O[C@H](CO)[C@@H](O)[C@H]2O)C=C1
- phosphate (MNXM9; chebi:43474), HO4P, charge -2, SMILES [H]OP(=O)([O-])[O-]
- 3'-CMP (MNXM2182; chebi:60875), C9H12N3O8P, charge -2, SMILES NC1=NC(=O)N([C@@H]2O[C@H](CO)[C@@H](OP(=O)([O-])[O-])[C@H]2O)C=C1
- H2O (WATER; mnx:WATER), H2O, charge 0, SMILES [H]O[H]

The same reaction in each source database:
- BiGG: Cytidine + Phosphate = 3  CMP C9H12N3O8P + H2O H2O
- BiGG: Cytidine + Phosphate = H2O H2O + 3  CMP C9H12N3O8P
- KEGG: 3'-CMP + H2O <=> Cytidine + Orthophosphate
- MetaCyc: cytidine-3'-monophosphate + H2O => cytidine + phosphate
- Rhea: 3'-CMP + H2O = cytidine + phosphate
- SABIO-RK: H2O + Cytidine 3'-phosphate = Phosphate + Cytidine
- ModelSEED: H2O + 3'-CMP = Phosphate + Cytidine

Names: 3'-nucleotidase (CMP) (periplasm); 3 nucleotidase 3 cMP; cytidine 3'-phosphate phosphohydrolase; Cytidine 3'-phosphate phosphohydrolase; 3'-nucleotidase (3'-cMP); 3'-nucleotidase (CMP); R02370; 3NTD4pp; acid phosphatase; 3'-nucleotidase
EC numbers: 3.1.3.2 (acid phosphatase); 3.1.3.6 (3'-nucleotidase)
Source identifiers: BiGG 3NTD4pp, BiGG 3NUCLE3, KEGG R02370, MetaCyc RXN-14090, Rhea 27894, SABIO-RK 508, ModelSEED rxn01704, ModelSEED rxn17766
MetaNetX MNXR190450
